HIF-1A Regulates Bone Homeostasis and Angiogenesis, Participating in the Occurrence of Bone Metabolic Diseases
HIF-1α Regulates Bone Homeostasis and Angiogenesis, Participating in the Occurrence of Bone Metabolic Diseases. Wei Chen, et al. Cells. 2022 Nov;11(22):3552. PMC9688488, F4

HIF-1α couples angiogenesis and osteogenesis. HIF-1α/VEGF and Notch signal pathways are pivotal in coupling Type H vessels angiogenesis and BMSCs osteogenic differentiation, in which matrix metalloproteinase-2 inhibitor 1 (MMP2-I1) and Osteostatin (OST) play a positive regulatory role. In addition, the HIF-1α/VEGF pathway also promotes alkaline phosphatase (ALP) and Osterix, inhibits peroxisome proliferators-activated receptors (PPARγ), promotes BMSCs osteogenic differentiation, and participates in the occurrence of osteoporosis, osteonecrosis, and bone defect.

Possible Homo sapiens genes, matched automatically to the figure's text: TIMP3, RUNX2, MMP9, MMP3, MMP8, MMP7, MMP2, MMP10, MMP11, EMCN, MTOR
